Gene list: VAUGHN_CNP_LER/COL_DN
Species: Arabidopsis thaliana
Database: PlantGSEA
Description: Decreased  Genes Exhibiting Significant CNP in Ler relative to Col (TableS1 PubmedID:17579518)

Cytosine methylation of repetitive sequences is widespread in plant genomes, occurring in both symmetric (CpG and CpNpG) as well as asymmetric sequence contexts. We used the methylation-dependent restriction enzyme McrBC to profile methylated DNA using tiling microarrays of Arabidopsis Chromosome 4 in two distinct ecotypes, Columbia and Landsberg erecta. We also used comparative genome hybridization to profile copy number polymorphisms. Repeated sequences and transposable elements (TEs), especially long terminal repeat retrotransposons, are densely methylated, but one third of genes also have low but detecTable methylation in their transcribed regions. While TEs are almost always methylated, genic methylation is highly polymorphic, with half of all methylated genes being methylated in only one of the two ecotypes. A survey of loci in 96 Arabidopsis accessions revealed a similar degree of methylation polymorphism. Within-gene methylation is heriTable, but is lost at a high frequency in segregating F2 families. Promoter methylation is rare, and gene expression is not generally affected by differences in DNA methylation. Small interfering RNA are preferentially associated with methylated TEs, but not with methylated genes, indicating that most genic methylation is not guided by small interfering RNA. This may account for the instability of gene methylation, if occasional failure of maintenance methylation cannot be restored by other means
Authors: Liming Lai and Xijin Ge
Collection: Literature

Genes (274):
AT4G13690, AT4G04790, KAT2, SEC1B, AT4G02830, AT4G17070, AT4G01930, AT4G03490, AT4G20640, ARPC4, AT4G20040, AT4G09940, VEL1, AT4G13050, AT4G11190, AT4G14370, AT4G09930, RGXT2, AT4G09775, AT4G05523, AT4G20320, 3xHMG-box1, AT4G13330, AT4G19550, AT4G13160,
MSRB3, UNE16, AT4G22120, AT4G02360, MSRB5, AT4G09420, ATHM2, AT4G11970, AT4G14385, AT4G20670, AT4G05270, AT4G10700, AT4G01897, AT4G20210, AT4G13070, AT4G20570, AT4G07740, AT4G19470, AT4G01935, RMA1, UNE14, NUDX14, AT4G13800, ACX1, AT4G27220,
AT4G22110, CRK15, KEA3, AT4G07675, PGRL1B, NDPK1, AT4G20560, AT4G20530, EXPA17, MAA3, AT4G03500, AT4G08550, AT4G04200, MGP4, AT4G25315, AT4G15940, AT4G12060, CRK8, GALS3, UBP9, SQS2, AT4G00520, CYP706A1, RbcX1, ERD3,
AT4G20220, CYP702A3, CRK14, AT4G21865, AT4G01340, ATCSLB05, AT4G07666, SKB1, AT4G16920, AT4G23820, AT4G01883, GPAT3, AT4G20650, ABCB28, NAC070, AT4G19410, AT4G09750, AT4G20520, TRM15, AT4G15420, AT4G05490, CYP71A27, CPK23, AT4G13885, AT4G19510,
AT4G10890, AT4G05030, AT4G22310, NET1C, AT4G20610, AT4G16960, AT4G11630, MFDX1, AT4G36120, AT4G07825, LCR15, CRK16, AT4G19930, MES12, AT4G05040, MHK, AT4G13010, AT4G20200, AT4G23860, EHD2, GA20OX1, AT4G01860, AT4G04404, RABA1e, AT4G22320,
AT4G10650, AT4G36150, AT4G18090, AT4G02540, SNC1, AT4G09690, AT4G20680, AT4G04402, AT4G27190, AT4G12830, AT4G27870, AT4G18590, AT4G11800, AT4G19500, AT4G09200, AT4G29770, AT4G13630, ROPGEF3, AT4G09250, AT4G20630, AT4G01915, AT4G20250, AT4G36140, AKN2, AT4G16720,
FRS1, ORP2B, AT4G03470, AT4G19650, AT4G25870, CRK38, AT4G20600, AT4G09360, ALN, RPL16B, IQD16, KUP9, AT4G08874, AT4G09450, AT4G16765, AT4G10550, AT4G15096, AT4G11910, RPP4, VPS54, AT4G18580, AT4G16180, AT4G09780, CRK33, AT4G18250,
WRKY41, AT4G20540, AT4G02400, AT4G16800, AT4G09300, AT4G23620, AT4G10695, AT4G07932, TPS13, AT4G16230, NRPD4, AT4G21110, AT4G09260, AT4G09210, CPK27, AT4G14730, AT4G18310, smB, AT4G15720, UMAMIT16-psi, AT4G03480, AT4G03292, AT4G01925, AT4G02930, AT4G16810,
AT4G10600, AT4G07868, AT4G20550, AT4G19440, BGLU10, AT4G05631, AT4G09430, AT4G18860, AT4G01910, AT4G20620, AT4G06490, emb1417, AT4G13180, AT4G01595, ABCG41, AT4G29960, AT4G10450, AT4G27850, PCN, AT4G20350, AT4G01920, AT4G01890, AT4G08540, MAPKKK9, AT4G02910,
AT4G16770, MEE55, AT4G11570, AT4G20700, MED21, AT4G26190, AT4G08868, OPT7, AT4G08039, AT4G03380, AT4G10780, ANL2, AT4G16015, AT4G23120, AT4G15930, AT4G07670, PLDGAMMA1, CRK28, AT4G10140, AT4G09660, SDH3-2, RABG3A, HKT1, AT4G22870, PAP23,
AT4G09950, MSH6, AT4G09310, AT4G05310, AT4G02725, AT4G15700, AAE15, TRM10, AT4G20580, AT4G16940, BAT5, ABCG43, GATL6, AT4G01640, AT4G39930, AT4G20590, PEN1, AT4G20230, AT4G11030, AT4G16930, AT4G13110, CRK30, GLB1, AT4G33905
